A human disease entry

Genes
FN1 (fibronectin 1)

Pathways
Cytoskeleton in muscle cells (hsa04820)
Integrin signaling (hsa04518)

Networks
Cytoskeleton in muscle cells (nt06539)
Integrin signaling (nt06548)

Name of this disease: Glomerulopathy with fibronectin deposits
KEGG disease H01260
Category: Urinary system disease

Glomerulopathy with fibronectin deposits (GFND) is a hereditary kidney disease with proteinuria, microscopic hematuria, and hypertension that lead to end-stage renal failure in the second to sixth decade of life. It has been reported that mutations in FN1, which encodes fibronectin, are the cause of GFND.

Classification
Human diseases in ICD-11 classification > 21 Symptoms, signs or clinical findings, not elsewhere classified > Symptoms, signs or clinical findings of the genitourinary system > Clinical findings in specimens from the urinary system > MF81  Fibronectin glomerulopathy
Pathway-based classification of diseases > Cellular processes > nt06548  Integrin signaling
Pathway-based classification of diseases > Cellular processes > nt06539  Cytoskeleton in muscle cells

Cross-references
ICD-11: MF81
MeSH: C536826
OMIM: 601894

References
Castelletti F et al. Mutations in FN1 cause glomerulopathy with fibronectin deposits. Proc Natl Acad Sci U S A 105:2538-43 (2008) doi:10.1073/pnas.0707730105
